ent-cassa-12,15-diene,[reduced NADPH---hemoprotein reductase]:oxygen oxidoreductase (ent-3beta-hydroxycassa-12,15-dien-2-one forming)
KEGG reaction R11981

[Equation]
ent-Cassa-12,15-diene + 3 [Reduced NADPH---hemoprotein reductase] + 3 Oxygen <=> ent-3beta-Hydroxycassa-12,15-dien-2-one + 3 [Oxidized NADPH---hemoprotein reductase] + 4 H2O

[Compounds]
- H2O (C00001, H2O)
- Oxygen (C00007, O2)
- [Reduced NADPH---hemoprotein reductase] (C03024)
- [Oxidized NADPH---hemoprotein reductase] (C03161)
- ent-Cassa-12,15-diene (C18226, C20H32)
- ent-3beta-Hydroxycassa-12,15-dien-2-one (C21826, C20H30O2)

[Pathways]
- Diterpenoid biosynthesis (map00904)
- Biosynthesis of secondary metabolites (map01110)

[Enzymes]
- ent-cassadiene hydroxylase (EC 1.14.14.69)

[Orthologs]
- ent-cassadiene hydroxylase (CYP71Z7, K21291)

[Comment]
- Reaction class
- RC03513  C18226_C21826

[Cross-references]
- RHEA: 55483
